Ameltolide (USAN/INN)
KEGG drug D02892

Properties
- Formula: C15H16N2O
- Exact mass: 240.1263
- Mol weight: 240.30

Efficacy
- Anticonvulsant

Comment
- Same as: C11485

Cross-references
- CAS: 787-93-9
- PubChem: 17397049
- ChEBI: 6342
- LigandBox: D02892
- NIKKAJI: J126.204A
